MNXR113459: abietadiene-diol hydrolase

Reaction: abieta-7,13-dien-18,18-diol (MNXM3524) = abieta-7,13-dien-18-al (MNXM490943) + H2O (WATER)
Mass and charge balanced.
Compounds:
- abieta-7,13-dien-18,18-diol (MNXM3524; chebi:63668), C20H32O2, charge 0, SMILES CC(C)C1=CC2=CC[C@@H]3[C@](C)(CCC[C@@]3(C)C(O)O)[C@H]2CC1
- abieta-7,13-dien-18-al (MNXM490943; chebi:29509), C20H30O, charge 0, SMILES CC(C)C1=CC2=CC[C@@H]3[C@](C)(CCC[C@@]3(C)C=O)[C@H]2CC1
- H2O (WATER; mnx:WATER), H2O, charge 0, SMILES [H]O[H]
EC numbers: 1.14.14.145 (abieta-7,13-dien-18-ol hydroxylase)

The same reaction in each source database:
- KEGG R10078: Abieta-7,13-dien-18,18-diol <=> Abietal + H2O
- MetaCyc RXN-8509 (abietadiene-diol hydrolase): abieta-7,13-dien-18,18-diol => abieta-7,13-diene-18-al + H2O
- Rhea 32195: abieta-7,13-dien-18,18-diol = abieta-7,13-dien-18-al + H2O
- ModelSEED rxn24968 (abietadiene-diol hydrolase; RXN-8509.c): abietadiene-diol = H2O + Abietal
- ModelSEED rxn39993: Abieta-7,13-dien-18,18-diol = H2O + Abietal
